Candidate Homo sapiens genes, from OCR of the figure and alias matching: CENPP, TRIO, MASTL, RSF1, MEIS2, DAPK1, CHD4, E2F5, SMAD6, CDC25A, DYRK1B, RPS6KA5, MCM4, GMNN, TRIM71, RBP4, ALDH1A3, CRABP2, NES, KIT, NCOR1, SDC1, PKD1, MBD3, CTBP2, ICAM1, ASXL1

Caption: let-7c and miR-10b target multiple genes in regulatory networks. (A) GO term analysis of genes repressed by let-7c; P-value noted in parentheses. let-7c targets multiple genes associated with cell cycle checkpoint progression, DNA synthesis, and several steps of mitosis. All listed genes were identified as targets by the 3′ LIFE screen (repression >20%, P < 0.05). (B) GO term analysis of miR-10b targets, highlighting that miR-10b targets multiple genes in the retinoic acid signaling pathway. Genes with experimental evidence for physical association are adjacent to each other. miR-10b regulates several key components of the pathway, including extracellular transport and delivery of the retinoic acid precursor retinol (Rol), the conversion of retinaldehyde (Ral) to retinoic acid (RA), cytoplasm to nucleus transport of RA to nuclear hormone receptors, one of the RA receptors (RAR gamma), and multiple effectors of RA activation.
Paper: Evolutionary patterns of metazoan microRNAs reveal targeting principles in the let-7 and miR-10 families. Justin M. Wolter, et al. Genome Res. 2017 Jan;27(1):53-63. PMC5204344, F4
Pathway figure: let-7c and miR-10b target multiple genes in regulatory networks
